Kinase: Stk3 (serine/threonine kinase 3)
Species: Mus musculus
Database: PhosphoSitePlus kinase-substrate dataset
Notation: residue and position, then seven residues on each side, with modifiable residues in lower case

Substrates (2):
- H3c1 (H3 clustered histone 1): S10 tkQTARkstGGkAPr in Histone (in vitro, human kinase); S28 ATkAArksAPATGGV in Histone (in vitro, human kinase)
- Map1lc3b (microtubule-associated protein 1 light chain 3 beta): T50 QLPVLDktkFLVPDH in ATG8 (in vivo and in vitro, human kinase)
